ATM: pathway-derived functional interactions
Reactome functional interaction network. Organism: Homo sapiens.

ATM acts on [activation, catalysis] ABL1, COP1, DYRK2, TP53, TTC5.
ATM acts on [activation, same complex, shared input] BARD1, BRCA1, DCLRE1C, H2AX, MRE11, NBN, RAD17, RAD50, RAD9A, RBBP8.
ATM acts on [activation] BID, E2F1, FANCD2, SMC1A, SMC3, TAOK1, TAOK2, TAOK3, TFDP1, TFDP2, TRIM28, XRCC4.
ATM acts on [catalysis, shared input] RPS27A, SUMO1, SUMO2, UBA52, UBB, UBC, UBE2I.
ATM acts on [catalysis] CCAR2, EYA1, EYA2, PIDD1, ZNF420.
ATM acts on and is acted on by [activation, catalysis, same complex, shared input] BLM, CHEK2, TOP3A.
ATM acts on and is acted on by [catalysis] EYA3.
ATM is acted on by [activation, same complex, shared input] KAT5, RAD51C, UBE2N.
ATM is acted on by [activation] MND1, PSMC3IP, TEX15.
ATM is acted on by [catalysis, same complex, shared input] RMI1, RMI2.
ATM is acted on by [catalysis] EME1, ERCC1, ERCC4, GEN1, MUS81, PPP5C, RNF4, RTEL1, SLX1A, SLX4, SPIDR.
ATM is acted on by [expression control] ATF1, ZNF263.
ATM is functionally linked, without direction, to [activation, catalysis, inhibition] MDM2, MDM4.
ATM is functionally linked, without direction, to [same complex, same reaction, shared input] FIGNL1, FIRRM.
ATM is functionally linked, without direction, to [same complex, shared input] ABRAXAS1, APBB1, ATR, ATRIP, BABAM1, BABAM2, BRCA2, BRCC3, BRIP1, CDK2, CDK4, CHEK1, CLSPN, DMC1, DNA2, EXO1, H3-4, H4C1, HERC2, HUS1, IKBKG, KDM4A, KDM4B, MAP1LC3B, MAPK8, MDC1, MLH1, MLH3, MSH4, MSH5, NBR1, NSD2, PALB2, PAXIP1, PEX5, PIAS4, RAD1, RAD51, RAD51AP1, RAD51B, RAD51D, RAD52, RAD9B, RFC2, RFC3, RFC4, RFC5, RHNO1, RIF1, RNF168, RNF8, RPA1, RPA2, RPA3, SEM1, SQSTM1, TIMELESS, TIPIN, TOPBP1, TP53BP1, UBE2V2, UIMC1, USP30, WRN, XRCC2, XRCC3.
ATM is functionally linked, without direction, to [shared input] CTBP1, XRCC5, XRCC6.
ATM is inhibited by (-) [inhibition, same complex, shared input] TERF2.